Relations of Homo sapiens FBXO5 in PhosphoSitePlus, through Pathway Commons

FBXO5 has its phosphorylation controlled by PLK1 [PMID 15148369, 15469984]; SRC [PMID 20717963].